EC 3.5.1.1: asparaginase (BRENDA) (part 2 of 10)
Reaction: L-asparagine + H2O = L-aspartate + NH3
Crystal structure in Escherichia coli: L-asparaginase II, S58A mutant of L-asparaginase II [Kozak 2000]; comparison between the crystal and solution structures [Kozak 2002]; hanging-drop vapour-diffusion method, X-ray structure of the enzyme, crystallized in a new form, space group C2 and refined to 1.95 A resolution, is compared with that of the previously determined crystal for, space group P2(1) [Sanches 2003]; mutant enzyme Y25F, untreated crystals and crystals soaked with L-hydroxylysine. Comparison with previously reported structures. The loop acting as a gate over the active site is very flexible. Its structure in the native enzyme is primarily controlled by the occupancy of the active site [Jaskolski 2001]; mutant enzyme D90E, hanging drop vapor diffusion method, using 25% PEG MME 550, 100 mM MES pH 6.5, 10 mM ZnSO4 or 30% (w/v) PEG MME 550, 100 mM bicine pH 9.0, 100 mM NaCl or 100 mM HEPES pH 7.5, saturated solution of tribasic sodium citrate mixed with buffer, at citrate:buffer ratio of 9:1 [Borek 2014]; the aspartate product in the crystal structure of L-ASP exists in an unusual alpha-COOH protonation state. The crystal structures may represent intermediate steps rather than initial binding. The substrate's alpha-carboxyl may serve as a proton acceptor and activate one of the catalytic threonines during L-ASP's nucleophilic attack on the amide carbon [Anishkin 2015]
Cloning in Escherichia coli: expression of the mutant chimeric enzyme in the periplasm of strain BL21(DE3) [Gaofu 2005]; expression of mutant enzymes in Escherichia coli [Jianhua 2006]; expression of the N-terminally His-tagged enzyme fused to the pelB leader sequence under control of the T7lac promoter in strain BLR(DE3), the recombinant enzyme is secreted to the cell culture medium [Khushoo 2004]; expression in Escherichia coli [Kim 2015, Zhang 2017]
Purification in Escherichia coli: further purification of the commercial preparation by gel filtration to remove endotoxin [Reinert 2006]; native wild-type and recombinant mutant chimeric enzyme from the periplasm of strain BL21(DE3) by periplasm preparation through osmotic shock, and anion exchange chromatography [Gaofu 2005]; recombinant mutant enzymes from Escherichia coli [Jianhua 2006]; recombinant enzyme 3.3fold from strain BLR(DE3) culture supernatant by nickel affinity chromatography [Khushoo 2004]; native PAGE [Wei 2008]
Renaturation in Escherichia coli: urea denaturation is reversible [Wriston 1971]
Application in Escherichia coli: medicine (enzyme has antitumor activity) [Wriston 1971]; medicine (the use of asparaginase II as a drug for the treatment of acute lymphoblastic leukemia is complicated by the significant glutaminase side activity of the enzyme. Selective reduction in glutaminase activity in variant B248A and other N248 variants) [Derst 2000]; medicine (potent antineoplastic agent in animals which has given complete remission in some human leukemias) [Roberts 1968]; medicine (L-asparaginase is an anti-leukemic enzyme) [Zhang 2004a]; medicine (the enzyme is a potential therapeutic agent in acute lymphocytic leukemia, acute lymphoblastic leukemia, and chromic myelogenyous leukemia, but causes high allergic reactions) [Zhang 2004b]; medicine (the enzyme is used for acute lymphoblastic leukemia treatment, the enzyme reduces alpha-antiplasmin and plasminogen levels in human patients, this together with the elevated level of thrombin activity in the patients lead to an enhanced risk for thrombosis due to delay in fibrin elimination in Escherichia coli L-asparaginase-treated patients, overview) [Appel 2006]; medicine (L-asparaginase is important in the induction regimen for treating human acute lymphoblastic leukemia, cytotoxic complications are clinically significant problems lacking mechanistic insight, the enzyme is used in the treatment of both pediatric and adult forms of acute lymphoblastic leukemia, ALL) [Reinert 2006]; analysis (direct measurement of L-asparagine in human plasma samples through the use of Escherichia coli Lasparaginase in the soluble form is a major clinical application of this system) [Verma 2007]; medicine (the enzyme is important to the treatment of acute lymphoblastic leukemia. Intravenous PEG-asparaginase (L-asparaginase covalently linked to polyethylene glycol) will eliminate painful injection, and achieve rapid peak levels and asparagine depletion) [Fu 2007]; medicine (asparaginase is used in the treatment of acute lymphoblastic leukemia. It depletes plasma asparagine and glutamine, killing leukemic lymphoblasts but also causing immunosuppression. Asparaginase reduces maturing populations of normal B and T cells in thymus, bone marrow, and spleen of mice. Oral consumption of alanyl-glutamine mitigates metabolic stress in spleen, supporting the peripheral immune system and cell-mediated immunity during asparaginase chemotherapy) [Bunpo 2008]; medicine treatment of lymphoma [Yong 2008]; biotechnology (development of a MCE method (micellar electrokinetic electrophoresis) that is sufficiently sensitive and selective for the separation of amino amides and determination of enzyme kinetic constants of L-Asnase) [Qiao 2010]
Application in Escherichia coli: medicine (the enzyme is an important drug in the treatment of childhood acute lymphoblastic leukemia) [Borek 2014]; synthesis (recombinant asparaginase isozyme AnsB fused with the pelB signal sequence and a five aspartate tag is secreted efficiently into culture medium at 34.6 U/mg cell of specific activity. By batch fermentation, recombinant Escherichia coli produces 40.8 U/ml asparaginase isozyme II in the medium. Deletion of the gspDE gene reduces extracellular production of asparaginase isozyme II) [Kim 2015]
Names used in Escherichia coli: asparaginase II [Kozak 2002, Derst 2000]; L-ASNase [Zhang 2004a, Qiao 2010, Dumina 2023]; L-asparaginase [Zhang 2004a, Zhang 2004b, Appel 2006, Reinert 2006, Jianhua 2006, Yong 2008, Nath 2009, Qiao 2010, Dumina 2023]; L-asparaginase II [Khushoo 2004, Li 2007]; EcAII [Michalska 2006b]; EcAIII [Michalska 2008a]; AnsA [Yun 2007]; L-asparaginase I [Yun 2007]; asparaginase [Michalska 2008b, Wei 2008, Teodor 2009, Appel 2008]; L-asparaginase type II [Borek 2014]; AnsB [Kim 2015, Anishkin 2015, Zhang 2017, Maggi 2017]; L-asparaginase 2 [Maggi 2017]; L-asparagine amidohydrolase [Dumina 2023]

Protein in Pectobacterium carotovorum: studied in [Wriston 1985, Wriston 1973, Wriston 1971, Krasotkina 2004, Wikman 2005, Kotzia 2005, Kravchenko 2008, Kotzia 2007, Verma 2007, Kislitsyn 2006, BRENDA reference 687060, Kumar 2009, Kotzia 2009, Abakumova 2009, Wink 2010, Kumar 2011b, Pourhossein 2014, Sukhoverkov 2015, Labrou 2016, Faret 2019]; MTCC 1428 [Kumar 2011a, Kumar 2010]; isolated from soil after screening [Warangkar 2010]
Reaction and mechanism in Pectobacterium carotovorum: L-asparagine + H2O = L-aspartate + NH3 (kinetic model, substrate specificity, and catalytic mechanism, active site residues are Asp115 and Glu82, the structural transition of the enzyme is rate-limiting in the reaction, entropy changes are the main determinants for the substrate specificity) [Kotzia 2005]
Natural substrates and products in Pectobacterium carotovorum: L-asparagine + H2O -> L-aspartate + NH3 [Kotzia 2005, Warangkar 2010, Wink 2010, Pourhossein 2014]; L-asparaginase from Escherichia coli is more immuno-depressive and immunotoxic than that from Erwinia carotovora [Verma 2007]
Substrates and products in Pectobacterium carotovorum: beta-cyano-L-Ala + H2O -> ? (beta-cyano-L-Ala) [Wriston 1985, Wriston 1973]; L-Asn + H2O -> L-Asp + NH3 [Wriston 1985, Wriston 1973, Wriston 1971, Krasotkina 2004]; benzyloxycarbonyl-Gly-L-Asn + H2O -> benzyloxycarbonyl-Gly-L-Asp [Wriston 1973]; beta-aspartoethylamide + H2O -> ? (at 0.4% of the activity with L-Asn) [Wriston 1973]; beta-aspartomethylamide + H2O -> L-Asp + ethylamine (at 0.5% of the activity with L-Asn) [Wriston 1973]; beta-aspartopropylamide + H2O -> ? (at 0.7% of the activity with L-Asn) [Wriston 1973]; beta-cyano-L-Ala + H2O -> ? (at 5.7% of the activity with L-Asn) [Wriston 1973]; D-Asn + H2O -> D-Asp + NH3 (at 5% of the activity with L-Asn) [Wriston 1973]; DL-Ala-DL-Asn + H2O -> DL-Ala-DL-Asn + DL-Ala-DL-Asp (product: 75% Ala-Asp + 25% Ala-Asn) [Wriston 1973]; DL-aspartyl hydroxamate + H2O -> DL-Asp + hydroxylamine [Wriston 1973]; Gly-D-Asn + H2O -> Gly-D-Asp + NH3 [Wriston 1973]; Gly-L-Asn + H2O -> Gly-L-Asp + NH3 [Wriston 1973]; L-Gln + H2O -> L-Glu + NH3 (at 9% of the activity with L-Asn) [Wriston 1973]; L-Gln-L-Asn + H2O -> L-Gln-L-Asp + NH3 [Wriston 1973]; L-Glu-L-Asn + H2O -> L-Glu-L-Asp + NH3 [Wriston 1973]; succinamic acid + H2O -> ? (at 20% of the activity with L-Asn) [Wriston 1973]; beta-cyano-L-Ala + H2O -> ? [Wriston 1971]; D-Asn + H2O -> D-Asp + NH3 [Wriston 1971, Krasotkina 2004]; L-Gln + H2O -> L-Glu + NH3 [Wriston 1971, Krasotkina 2004]; enzyme has antitumor activity [Wriston 1971]; L-aspartyl-beta-hydroxamate + H2O -> L-Asp + hydroxylamine [Krasotkina 2004]; L-asparagine + H2O -> L-aspartate + NH3 [Kotzia 2007, Kumar 2011a, Kumar 2010, Sukhoverkov 2015, Labrou 2016, Faret 2019]; L-asparagine + H2O -> L-aspartic acid + NH3 (specificity: free from L-glutaminase activity) [Kumar 2009]; L-asparagine + H2O -> L-aspartic acid + NH3 [Kotzia 2009]; L-glutamine + H2O -> L-glutamic acid + NH3 [Kotzia 2009]; no glutaminase activity is observed [Kumar 2011a]; L-asparagine + H2O -> L-aspartate + NH3 (specific for) [Warangkar 2010]; the hydrolysis efficiency of asparagine is at least 11925fold higher than that of L-glutamine [Warangkar 2010]; L-glutamine + H2O -> L-glutamate + NH3 [Wink 2010]; L-glutamine + H2O -> L-glutamate + NH3 (reaction of EC 3.5.1.2) [Labrou 2016]; no substrate: D-asparagine, beta-alanine amide [Labrou 2016]; Nalpha-acetyl-L-asparagine + H2O -> Nalpha-acetyl-L-aspartate + NH3 [Labrou 2016]; succinamic acid + H2O -> succinate + NH3 [Labrou 2016]
Metals and ions in Pectobacterium carotovorum: K+ (activates 133% at 1 mM) [Warangkar 2010]; Na+ (activates 117% at 1 mM) [Warangkar 2010]
Activators (+) in Pectobacterium carotovorum: 1-amino-6-methyl-4-phenyl-2-thioxy-1,2,3,4-tetrahydropyrimidine-5-carboxylic acid methyl ester (enhances activity) [BRENDA reference 687060]; 2-mercaptoethanol (activates 112% at 1 mM) [Warangkar 2010]; EDTA (activates 117% at 1 mM) [Warangkar 2010]; GSH (causes an increase in Vmax value and a decrease in Km value, nonessential mode of activation, activates 136% at 1 mM) [Warangkar 2010]; L-cysteine (activates 148% at 1 mM) [Warangkar 2010]; L-cystine (causes an increase in Vmax value and a decrease in Km value, nonessential mode of activation) [Warangkar 2010]; L-histidine (activates 148% at 1 mM) [Warangkar 2010]; L-methionine (causes an increase in Vmax value and a decrease in Km value, nonessential mode of activation) [Warangkar 2010]; N-acetyl-L-cysteine (causes an increase in Vmax value and a decrease in Km value, nonessential mode of activation) [Warangkar 2010]; SDS (78% inhibition at 3.0 mM, 119% activation at 2.0 mM) [Warangkar 2010]
Inhibitors (-) in Pectobacterium carotovorum: 4-chloromercuribenzoate (complete inhibition at 0.5 mM) [Warangkar 2010]; Ca2+ (22% inhibition at 1.0 mM) [Warangkar 2010]; Cd2+ (complete inhibition at 1.0 mM) [Warangkar 2010]; Cu2+ (complete inhibition at 1.0 mM) [Warangkar 2010]; dithiothreitol (14% inhibition at 0.5 mM) [Warangkar 2010]; Fe3+ (53% inhibition at 1.0 mM) [Warangkar 2010]; H2O2 (76% inhibition at 1.0 mM) [Warangkar 2010]; Hg2+ (complete inhibition at 1.0 mM) [Warangkar 2010]; iodoacetamide (complete inhibition at 0.5 mM) [Warangkar 2010]; Mg2+ (76% inhibition at 1.0 mM) [Warangkar 2010]; Mn2+ (29% inhibition at 1.0 mM) [Warangkar 2010]; Ni2+ (49% inhibition at 1.0 mM) [Warangkar 2010]; SDS (78% inhibition at 3.0 mM, 119% activation at 1.0 mM) [Warangkar 2010]; Zn2+ (94% inhibition at 1.0 mM) [Warangkar 2010]; probable mechanism of deactivation of purified L-asparaginase, thermodynamics, overview [Kumar 2011b]
KM in Pectobacterium carotovorum: 0.01 mM for L-asparagine [Wriston 1985, Wriston 1973]; 1.1 mM for Gln [Wriston 1973]; 0.00016 mM for L-Asn (37°C) [Krasotkina 2004]; 0.442 mM for L-aspartyl-beta-hydroxamate (37°C) [Krasotkina 2004]; 0.832 mM for D-Asn (37°C) [Krasotkina 2004]; 3.44 mM for L-Gln (37°C) [Krasotkina 2004]; thermodynamic analysis, kinetic study and molecular modelling [Kotzia 2005]; 0.36 mM for L-asparagine (37°C, mutant enzyme R206H covalently coupled to methoxypoly(ethyene glycol) succinate N-hydroxysuccinimide ester) [Kotzia 2007]; 0.55 mM for L-asparagine (37°C, mutant enzyme R206H) [Kotzia 2007]; Lineweaver-Burk and Michaelis-Menten kinetic analysis of activity, overview. Thiol compounds reduce the Km and increase the Vmax vlaues [Warangkar 2010]; 0.098 mM for L-asparagine (pH 8.5, 37°C) [Warangkar 2010]; Michaelis-Menten steady-state kinetics, overview [Wink 2010]; 0.16 mM for L-asparagine (pH 8.0, 37°C, recombinant AspSP, L-asparaginase II with signal peptide) [Wink 2010]; 1.1 mM for L-asparagine (pH 8.0, 37°C, recombinant AspMP, L-asparaginase II without signal peptide) [Wink 2010]; 2.6 mM for L-glutamine (pH 8.0, 37°C, recombinant AspSP, L-asparaginase II with signal peptide) [Wink 2010]; 4.4 mM for L-glutamine (pH 8.0, 37°C, recombinant AspMP, L-asparaginase II without signal peptide) [Wink 2010]; thermodynamics, overview [Kumar 2011b]; 0.07 mM for L-asparagine (pH 8.0, 25°C) [Labrou 2016]; 0.3 mM for succinamic acid (pH 8.0, 25°C) [Labrou 2016]; 0.5 mM for Nalpha-acetyl-L-asparagine (pH 8.0, 25°C) [Labrou 2016]; 5.2 mM for L-glutamine (pH 8.0, 25°C) [Labrou 2016]
kcat in Pectobacterium carotovorum: 42 s-1 for L-Gln (37°C) [Krasotkina 2004]; 68 s-1 for D-Asn (37°C) [Krasotkina 2004]; 450 s-1 for L-aspartyl-beta-hydroxamate (37°C) [Krasotkina 2004]; 1600 s-1 for L-Asn (37°C) [Krasotkina 2004]; 6 s-1 for L-glutamine (pH 8.0, 37°C, recombinant AspSP, L-asparaginase II with signal peptide) [Wink 2010]; 7.1 s-1 for L-glutamine (pH 8.0, 37°C, recombinant AspMP, L-asparaginase II without signal peptide) [Wink 2010]; 160 s-1 for L-asparagine (pH 8.0, 37°C, recombinant AspMP, L-asparaginase II without signal peptide) [Wink 2010]; 160 s-1 for L-asparagine (pH 8.0, 37°C, recombinant AspSP, L-asparaginase II with signal peptide) [Wink 2010]; 0.42 s-1 for L-glutamine (pH 8.0, 25°C) [Labrou 2016]; 4.1 s-1 for succinamic acid (pH 8.0, 25°C) [Labrou 2016]; 4.1 s-1 for Nalpha-acetyl-L-asparagine (pH 8.0, 25°C) [Labrou 2016]; 55.2 s-1 for L-asparagine (pH 8.0, 25°C) [Labrou 2016]
kcat/KM in Pectobacterium carotovorum: 0.42 mM-1 s-1 for L-glutamine (pH 8.0, 25°C) [Labrou 2016]; 8.2 mM-1 s-1 for Nalpha-acetyl-L-asparagine (pH 8.0, 25°C) [Labrou 2016]; 13.7 mM-1 s-1 for succinamic acid (pH 8.0, 25°C) [Labrou 2016]; 788.6 mM-1 s-1 for L-asparagine (pH 8.0, 25°C) [Labrou 2016]
Specific activity in Pectobacterium carotovorum: 630 µmol/min/mg [Krasotkina 2004]; no glutaminase activity is observed [Kumar 2011a]; the production and productivity of L-asparaginase is enhanced by 26.39% (specific activity) and 10.19%, respectively. The individual optimum levels of initial pH of the medium, temperature, rpm of shaking incubator, and inoculum size are found to be 6.90, 29.8°C, 157 rpm, and 2.61% (v/v), respectively, for the production of L-asparaginase. [Kumar 2011a]; 3.35 µmol/min/mg (under unoptimized levels of medium components of the production of intracelluar L-asparaginase, pH 8.6, 37°C) [Kumar 2011a]; 1.65 µmol/min/mg (Pectobacterium carotovorum grown on medium containing L-asparagine, localized in the periplasm, 37°C, pH 8.6) [Kumar 2010]; 3.35 µmol/min/mg (Pectobacterium carotovorum grown on medium containing glucose, localized in the cytoplasm, 37°C, pH 8.6) [Kumar 2010]; 3.61 µmol/min/mg (Pectobacterium carotovorum grown on medium containing glucose + L-asparagine, localized in the periplasm, 37°C, pH 8.6) [Kumar 2010]; 4.3 µmol/min/mg (Pectobacterium carotovorum grown on medium containing glucose, localized in the periplasm, 37°C, pH 8.6) [Kumar 2010]; 21.6 µmol/min/mg (Pectobacterium carotovorum grown on medium containing glucose + L-asparagine, localized in the cytoplasm, 37°C, pH 8.6) [Kumar 2010]; 22.45 µmol/min/mg (Pectobacterium carotovorum grown on medium containing L-asparagine, localized in the cytoplasm, 37°C, pH 8.6) [Kumar 2010]; 1034 µmol/min/mg (purified enzyme, pH 8.5, 37°C) [Warangkar 2010]; 208.1 µmol/min/mg (purified AspMP, enzyme without signal peptide, pH 8.0, 37°C) [Wink 2010]; 237.6 µmol/min/mg (purified AspSP, enzyme with signal peptide, pH 8.0, 37°C) [Wink 2010]; L-asparaginase activity depends on buffers and ions and ranges from 386 I.U/mg in 50 mM sodium phosphate buffer pH 6.0, 375 mM NaCl up to 510 I.U/mg in 50 mM Tris-HCl pH 7.5, 500 mM NaCl [Faret 2019]
Function in Pectobacterium carotovorum: physiological function (the cytotoxic activity of L-asparaginase from Yersinia pseudotuberculosis and Erwinia carotovora are investigated and compared in vitro using human T-lymphoblastic leukemia (Jurkat and Molt-4 cells) and also solid tumor cell lines MCF-7 (human breast adenocarcinoma), LnCap (human prostate carcinoma), NGUK1 (ratGasser node neurinoma). The data obtained indicate that the Yersinia pseudotuberculosis L-asparaginase significantly inhibits growth of leukemic and solid tumor cells. Comparing effectiveness of L-asparaginases from various sources one can see that L-asparaginase from Yersinia pseudotuberculosis exhibits higher activity in suppression of tumor cell growth than the enzyme from Erwinia carotovora) [Abakumova 2009]
Localisation in Pectobacterium carotovorum: cytosol [Kumar 2011a]; cytoplasm (activity of L-asparaginase is found to be in the cytoplasm of Pectobacterium carotovorum grown on medium containing L-asparagine and glucose respectively) [Kumar 2010]; periplasm [Kumar 2010]
Source tissue in Pectobacterium carotovorum: culture condition:D-glucose-grown cell (study of the effect of various carbon sources on pH of the broth and L-asparaginase production) [Kumar 2010]; culture condition:D-glucose-L-asparagine-grown cell (study of the effect of various carbon sources on pH of the broth and L-asparaginase production) [Kumar 2010]; culture condition:L-asparagine-grown cell (study of the effect of various carbon sources on pH of the broth and L-asparaginase production) [Kumar 2010]
Variants in Pectobacterium carotovorum: R206H (Arg206 to histidine followed by covalent coupling of mPEG-SNHS [methoxypoly(ethyene glycol) succinate N-hydroxysuccinimide ester] to the mutant enzyme results in an improved modified form of EcaL-ASNase that retains 82% of the original catalytic activity, exhibits enhanced resistance to trypsin degradation, and has higher thermal stability compared with the wild-type enzyme) [Kotzia 2007]
Subunits in Pectobacterium carotovorum: x * 34000, SDS-PAGE [Krasotkina 2004, Pourhossein 2014]; tetramer (4 * 34000, SDS-PAGE) [Wikman 2005]; homotetramer (4 * 36100, MALDI-TOF mass spectrophotometry analysis) [Kumar 2011a]; oligomer (x * 37000, SDS-PAGE) [Warangkar 2010]; x * 34500, about, sequence calculation, x * 39000, SDS-PAGE [Wink 2010]
Molecular weight in Pectobacterium carotovorum: 135000 Da (ultracentrifugation) [Wriston 1985, Wriston 1973]; 128000-145000 Da [Wriston 1971]; 34000 Da (x * 34000, SDS-PAGE) [Krasotkina 2004, Pourhossein 2014]; 34000 Da (4 * 34000, SDS-PAGE) [Wikman 2005]; 36100 Da (4 * 36100, MALDI-TOF mass spectrophotometry analysis) [Kumar 2011a]; 144400 Da (native PAGE, gel filtration, and MALDI-TOF mass spectrophotometry analysis) [Kumar 2011a]; 37000 Da (x * 37000, SDS-PAGE) [Warangkar 2010]; 150000 Da (gel filtration) [Warangkar 2010]; 34500 Da (x * 34500, about, sequence calculation, x * 39000, SDS-PAGE) [Wink 2010]; 39000 Da (x * 34500, about, sequence calculation, x * 39000, SDS-PAGE) [Wink 2010]
pH optimum in Pectobacterium carotovorum: 8.6 [Wriston 1985, BRENDA reference 687060]; 8.6 (assay at) [Kumar 2011a, Kumar 2010]; 8.5 (assay at) [Warangkar 2010]; 8 (assay at) [Wink 2010]; 8.5 [Kumar 2011b]
pH range in Pectobacterium carotovorum: 6.5-9 (pH 6.5: about 70% of the ativity at pH 9.0, pH 9.0: activity increases from pH 5.5 to pH 9.0) [Krasotkina 2004]
Temperature optimum in Pectobacterium carotovorum: 35 °C [BRENDA reference 687060]; 37 °C (assay at) [Kumar 2011a, Abakumova 2009, Kumar 2010, Warangkar 2010, Wink 2010]; 39.3 °C [Kumar 2011b]
pI in Pectobacterium carotovorum: 8.5 (isoelectric-focusing, pH-gradient 3.5-9.5) [Krasotkina 2004]
pH stability in Pectobacterium carotovorum: 8.6 (half-life is 16.9 h at pH 8.6 and 40°C) [Kumar 2011b]
Thermal stability in Pectobacterium carotovorum: 39 °C (Tm-value of wild-type enzyme is 38.9°C, Tm-value of mutant enzyme is 38.8°C) [Kotzia 2007]; 43 °C (Tm-value of wild-type enzyme covalently coupled to methoxypoly(ethyene glycol) succinate N-hydroxysuccinimide ester is 42.9°C, Tm-value of mutant enzyme R206H covalently coupled to methoxypoly(ethyene glycol) succinate N-hydroxysuccinimide ester is 43.1°C) [Kotzia 2007]; 55 °C (wild type, after 7.5 min 19.9% remaining activity) [Kotzia 2009]; 40 °C (half-life is 16.9 h at pH 8.6 and 40°C) [Kumar 2011b]; 45 °C (native enzyme, 50 min, complete loss of activity. Enzyme conjugated to glycol-chitosan, 50 min, 40% residual activity) [Sukhoverkov 2015]; 34 °C (melting temperature, 50 mM sodium phosphate buffer, pH 6.0, 375 mM NaCl) [Faret 2019]; 39 °C (melting temperature, 50 mM MES pH 6.0) [Faret 2019]; 41.5 °C (melting temperature, 50 mM Tris-HCl pH 9.0) [Faret 2019]
Stability in Pectobacterium carotovorum: limited proteolysis of EcaL-ASNase with trypsin is associated with a first cleavage of the peptide bond between Lys53 and Gly54, and then a second cleavage at Arg206-Ser207 of the C-terminal fragment, peptide 54-327. Site-directed mutagenesis of Arg206 to histidine followed by covalent coupling of mPEG-SNHS [methoxypoly(ethylene glycol) succinate N-hydroxysuccinimide ester] to the mutant enzyme results in an improved modified form of EcaL-ASNase that retains 82% of the original catalytic activity, exhibits enhanced resistance to trypsin degradation, and has higher thermal stability compared with the wild-type enzyme [Kotzia 2007]
Crystal structure in Pectobacterium carotovorum: purified recombinant L-asparaginase in the presence of L-glutamate, hanging drop vapour diffusion method, 10 mg ml protein with 10 mM glutamate, in 1618% w/v PEG 3350, 10 mM phosphate, pH 7.0, and 0.2 M NaF, 20°C, X-ray diffraction structure determination and analysis at 2.6 A resolution using an in-house rotating-anode generator, crystals of monoclinic P21 space group, molecular-replacement [Wikman 2005]; crystals are grown by the hanging-drop vapour-diffusion technique at 22°C. The crystal structures of Erwinia carotovora L-asparaginase complexed with L-aspartate and L-glutamate are determined at 1.9 A and 2.2 A, respectively [Kravchenko 2008]
Cloning in Pectobacterium carotovorum: expression in Escherichia coli [Krasotkina 2004, Kotzia 2005, Sukhoverkov 2015, Faret 2019]; grown by the hanging-drop vapor-diffusion method from protein solutions in a HEPES buffer (pH 6.5) and PEG MME 5000 solutions in a cacodylate buffer (pH 6.5) as the precipitant. Three-dimensional X-ray diffraction data are collected up to 3 A resolution from one crystal at room temperature [Kislitsyn 2006]; recombinant expression of L-asparaginase II with signal peptide, AspSP, in Escherichia coli strain BL21(DE3) in the periplasmic space and extracellular, and of L-asparaginase II without signal peptide, AspMP, in Escherichia coli strain C41(DE3) in the cytoplasm [Wink 2010]; expressed in Escherichia coli BL21(DE3) cells [Pourhossein 2014]
Purification in Pectobacterium carotovorum: recombinant enzyme from Escherichia coli to homogeneity by cation exchange and L-asparagine affinity chromatography [Kotzia 2005]; three steps purification process [Kumar 2011a]; native enzyme 752.9fold by ammonium sulfate fractionation, gel filtration, cation and anion exchange chromatography [Warangkar 2010]; recombinant L-asparaginase II with signal peptide, AspSP, by cation exchange chromatography and gel filtration, and recombinant L-asparaginase II without signal peptide, AspMP, by a single-step cation exchange chromatography, to homogeneity [Wink 2010]; native enzyme by ammonium sulfate fractionation, anion-exchange chromatography, and gel filtration to homogeneity [Kumar 2011b]; Ni Sepharose column chromatography [Pourhossein 2014]; single-step procedure [Labrou 2016]; recombinant enzyme, changes in the solubilization conditions of the L-asparaginase may increase by up to 25% its enzymatic activity [Faret 2019]

References:
[Wriston 1985] Wriston, J.C. Asparaginase (1985), Methods Enzymol., 113, 608-618.
[Wriston 1973] Wriston, J.C.; Yellin, T.O. L-Asparaginase: a review (1973), Adv. Enzymol. Relat. Areas Mol. Biol., 39, 185-248.
[Wriston 1971] Wriston, J.C. L-Asparaginase (1971), The Enzymes, 3rd Ed. (Boyer, P. D. , ed. ), 4, 101-121.
[Kozak 2000] Kozak, M.; Jaskolski, M. Crystallization and preliminary crystallographic studies of a new crystal form of Escherichia coli L-asparaginase II (Ser58Ala mutant) (2000), Acta Crystallogr. Sect. D, 56, 509-511.
[Kozak 2002] Kozak, M.; Jurga, S. A comparison between the crystal and solution structures of Escherichia coli asparaginase II (2002), Acta Biochim. Pol., 49, 509-513.
[Sanches 2003] Sanches, M.; Barbosa, J.A.; de Oliveira, R.T.; Abrahao Neto, J.; Polikarpov, I. Structural comparison of Escherichia coli L-asparaginase in two monoclinic space groups (2003), Acta Crystallogr. Sect. D, 59, 416-422.
[Jaskolski 2001] Jaskolski, M.; Kozak, M.; Lubkowski, J.; Palm, G.; Wlodawer, A. Structures of two highly homologous bacterial L-asparaginases: a case of enantiomorphic space groups (2001), Acta Crystallogr. Sect. D, D57, 369-377.
[Krasotkina 2004] Krasotkina, J.; Borisova, A.A.; Gervaziev, Y.V.; Sokolov, N.N. One-step purification and kinetic properties of the recombinant L-asparaginase from Erwinia carotovora (2004), Biotechnol. Appl. Biochem., 39, 215-221.
[Derst 2000] Derst, C.; Henseling, J.; Rohm, K.H. Engineering the substrate specificity of Escherichia coli asparaginase. II. Selective reduction of glutaminase activity by amino acid replacements at position 248 (2000), Protein Sci., 9, 2009-2017.
[Roberts 1968] Roberts, J.; Burson, G.; Hill, J.M. New procedures for purification of L-asparaginase with high yield from Escherichia coli (1968), J. Bacteriol., 95, 2117-2123.
[Wikman 2005] Wikman, L.E.; Krasotkina, J.; Kuchumova, A.; Sokolov, N.N.; Papageorgiou, A.C. Crystallization and preliminary crystallographic analysis of L-asparaginase from Erwinia carotovora (2005), Acta Crystallogr. Sect. F, F61, 407-409.
[Zhang 2004a] Zhang, Y.Q.; Tao, M.L.; Shen, W.D.; Zhou, Y.Z.; Ding, Y.; Ma, Y.; Zhou, W.L. Immobilization of L-asparaginase on the microparticles of the natural silk sericin protein and its characters (2004), Biomaterials, 25, 3751-3759.
[Zhang 2004b] Zhang, J.F.; Shi, L.Y.; Wei, D.Z. Chemical modification of L-asparaginase from Escherichia coli with a modified polyethyleneglycol under substrate protection conditions (2004), Biotechnol. Lett., 26, 753-756.
[Appel 2006] Appel, I.M.; Hop, W.C.; Pieters, R. Changes in hypercoagulability by asparaginase: a randomized study between two asparaginases (2006), Blood Coagul. Fibrinolysis, 17, 139-146.
[Reinert 2006] Reinert, R.B.; Oberle, L.M.; Wek, S.A.; Bunpo, P.; Wang, X.P.; Mileva, I.; Goodwin, L.O.; Aldrich, C.J.; Durden, D.L.; McNurlan, M.A.; Wek, R.C.; Anthony, T.G. Role of glutamine depletion in directing tissue-specific nutrient stress responses to L-asparaginase (2006), J. Biol. Chem., 281, 31222-31233.
[Kotzia 2005] Kotzia, G.A.; Labrou, N.E. Cloning, expression and characterisation of Erwinia carotovora L-asparaginase (2005), J. Biotechnol., 119, 309-323.
[Gaofu 2005] Gaofu, Q.; Jie, L.; Rongyue, C.; Xin, Y.; Dan, M.; Jie, W.; Xiangchun, S.; Qunwei, X.; Roque, R.S.; Xiuyun, Z.; Jingjing, L. Asparaginase display of polypeptides in the periplasm of Escherichia coli: potential rapid pepscan technique for antigen epitope mapping (2005), J. Immunol. Methods, 299, 9-19.
[Jianhua 2006] Jianhua, C.; Yujun, W.; Ruibo, J.; Min, W.; Wutong, W. Probing the antigenicity of E. coli L-asparaginase by mutational analysis (2006), Mol. Biotechnol., 33, 57-65.
[Khushoo 2004] Khushoo, A.; Pal, Y.; Singh, B.N.; Mukherjee, K.J. Extracellular expression and single step purification of recombinant Escherichia coli L-asparaginase II (2004), Protein Expr. Purif., 38, 29-36.
[Michalska 2006b] Michalska, K.; Jaskolski, M. Structural aspects of L-asparaginases, their friends and relations (2006), Acta Biochim. Pol., 53, 627-640.
[Kravchenko 2008] Kravchenko, O.V.; Kislitsin, Y.A.; Popov, A.N.; Nikonov, S.V.; Kuranova, I.P. Three-dimensional structures of L-asparaginase from Erwinia carotovora complexed with aspartate and glutamate (2008), Acta Crystallogr. Sect. D, 64, 248-256.
[Michalska 2008a] Michalska, K.; Borek, D.; Hernandez-Santoyo, A.; Jaskolski, M. Crystal packing of plant-type L-asparaginase from Escherichia coli (2008), Acta Crystallogr. Sect. D, 64, 309-320.
[Kotzia 2007] Kotzia, G.A.; Lappa, K.; Labrou, N.E. Tailoring structure-function properties of L-asparaginase: engineering resistance to trypsin cleavage (2007), Biochem. J., 404, 337-343.
[Verma 2007] Verma, N.; Kumar, K.; Kaur, G.; Anand, S. L-asparaginase: a promising chemotherapeutic agent (2007), Crit. Rev. Biotechnol., 27, 45-62.
[Kislitsyn 2006] Kislitsyn, Y.A.; Kravchenko, O.V.; Nikonov, S.V.; Kuranova, I.P. Three-dimensional structure of Erwinia carotovora L-asparaginase (2006), Crystallogr. Rep., 51, 811-816.
[Li 2007] Li, L.; Xie, T.; Li, H.; Qing, C.; Zhang, G.; Sun, M. Enhancing the thermostability of Escherichia coli L-asparaginase II by substitution with Pro in predicted hydrogen-bonded turn structures (2007), Enzyme Microb. Technol., 41, 523-527.
[Fu 2007] Fu, C.H.; Sakamoto, K.M. PEG-asparaginase (2007), Expert. Opin. Pharmacother., 8, 1977-1984.
[BRENDA reference 687060] BRENDA reference 687060 
[Yun 2007] Yun, M.K.; Nourse, A.; White, S.W.; Rock, C.O.; Heath, R.J. Crystal structure and allosteric regulation of the cytoplasmic Escherichia coli L-asparaginase I (2007), J. Mol. Biol., 369, 794-811.
[Bunpo 2008] Bunpo, P.; Murray, B.; Cundiff, J.; Brizius, E.; Aldrich, C.J.; Anthony, T.G. Alanyl-glutamine consumption modifies the suppressive effect of L-asparaginase on lymphocyte populations in mice (2008), J. Nutr., 138, 338-343.
[Yong 2008] Yong, W.; Zheng, W.; Zhu, J.; Zhang, Y.; Wang, X.; Xie, Y.; Lin, N.; Xu, B.; Lu, A.; Li, J. L-Asparaginase in the treatment of refractory and relapsed extranodal NK/T-cell lymphoma, nasal type (2008), Ann. Hematol., 88, 647-652.
[Kumar 2009] Kumar, S.; Pakshirajan, K.; Venkata Dasu, V. Development of medium for enhanced production of glutaminase-free L-asparaginase from Pectobacterium carotovorum MTCC 1428 (2009), Appl. Microbiol. Biotechnol., 84, 477-486.
[Nath 2009] Nath, C.E.; Dallapozza, L.; Eslick, A.E.; Misra, A.; Carr, D.; Earl, J.W. An isocratic fluorescence HPLC assay for the monitoring of L-asparaginase activity and L-asparagine depletion in children receiving E. coli L-asparaginase for the treatment of acute lymphoblastic leukaemia (2009), Biomed. Chromatogr., 23, 152-159.
[Kotzia 2009] Kotzia, G.A.; Labrou, N.E. Engineering thermal stability of L-asparaginase by in vitro directed evolution (2009), FEBS J., 276, 1750-1761.
[Michalska 2008b] Michalska, K.; Hernandez-Santoyo, A.; Jaskolski, M. The mechanism of autocatalytic activation of plant-type L-asparaginases (2008), J. Biol. Chem., 283, 13388-13397.
[Wei 2008] Wei, Y.; Chen, J.; Jia, R.; Wang, M.; Wu, W. Purification of Escherichia coli L-asparaginase mutants by a native polyacrylamide gel electrophoresis (2008), J. Chromatogr. Sci., 46, 556-559.
[Teodor 2009] Teodor, E.; Litescu, S.C.; Lazar, V.; Somoghi, R. Hydrogel-magnetic nanoparticles with immobilized L-asparaginase for biomedical applications (2009), J. Mater. Sci. Mater. Med., 20, 1307-1314.
[Appel 2008] Appel, I.M.; Hop, W.C.; van Kessel-Bakvis, C.; Stigter, R.; Pieters, R. L-Asparaginase and the effect of age on coagulation and fibrinolysis in childhood acute lymphoblastic leukemia (2008), Thromb. Haemost., 100, 330-337.
[Kumar 2011a] Kumar, S.; Veeranki, V.; Pakshirajan, K. Assessment of physical process conditions for enhanced Production of novel glutaminase-free L-asparaginase from Pectobacterium carotovorum MTCC 1428 (2011), Appl. Biochem. Biotechnol., 163, 327-337.
[Abakumova 2009] Abakumova, O.; Podobed, O.; Borisova, A.; Sidoruk, K.; Alexandrova, S.; Omelyanuk, N.; Pokrovskaya, M.; Kondakova, L.; Sokolov, N. Antitumor activity of L-asparaginase from Yersinia pseudotuberculosis (2009), Biochemistry (Moscow) Suppl. Ser. B, 3, 198-201.
[Qiao 2010] Qiao, J.; Qi, L.; Ma, H.; Chen, Y.; Wang, M.; Wang, D. Study on amino amides and enzyme kinetics of L-asparaginase by MCE (2010), Electrophoresis, 31, 1565-1571.
[Kumar 2010] Kumar, S.; Dasu, V.; Pakshirajan, K. Localization and production of novel L-asparaginase from Pectobacterium carotovorum MTCC 1428 (2010), Process Biochem., 45, 223-229.
[Warangkar 2010] Warangkar, S.C.; Khobragade, C.N. Purification, characterization, and effect of thiol compounds on activity of the Erwinia carotovora L-asparaginase (2010), Enzyme Res., 2010, 165878.
[Wink 2010] Wink, P.; Bogdawa, H.; Renard, G.; Chies, J.; Basso, L.; Santos, D. Comparison between two Erwinia carotovora L-asparaginase II constructions: cloning, Heterologous expression, purification, and kinetic characterization (2010), J. Microb. Biochem. Technol., 2, 13-19.
[Kumar 2011b] Kumar, S.; Dasu, V.V.; Pakshirajan, K. Studies on pH and thermal stability of novel purified L-asparaginase from Pectobacterium carotojorum MTCC 1428 (2011), Microbiology, 80, 355-362.
[Pourhossein 2014] Pourhossein, M.; Korbekandi, H. Cloning, expression, purification and characterisation of Erwinia carotovora L-asparaginase in Escherichia coli (2014), Adv. Biomed. Res., 3, 82.
[Borek 2014] Borek, D.; Kozak, M.; Pei, J.; Jaskolski, M. Crystal structure of active site mutant of antileukemic L-asparaginase reveals conserved zinc-binding site (2014), FEBS J., 281, 4097-4111.
[Sukhoverkov 2015] Sukhoverkov, K.V.; Kudryashova, E.V. PEG-chitosan and glycol-chitosan for improvement of biopharmaceutical properties of recombinant L-asparaginase from Erwinia carotovora (2015), Biochemistry (Moscow), 80, 113-119 .
[Kim 2015] Kim, S.K.; Min, W.K.; Park, Y.C.; Seo, J.H. Application of repeated aspartate tags to improving extracellular production of Escherichia coli L-asparaginase isozyme II (2015), Enzyme Microb. Technol., 79-80, 49-54 .
[Labrou 2016] Labrou, N.E.; Muharram, M.M. Biochemical characterization and immobilization of Erwinia carotovora l-asparaginase in a microplate for high-throughput biosensing of L-asparagine (2016), Enzyme Microb. Technol., 92, 86-93 .
[Anishkin 2015] Anishkin, A.; Vanegas, J.M.; Rogers, D.M.; Lorenzi, P.L.; Chan, W.K.; Purwaha, P.; Weinstein, J.N.; Sukharev, S.; Rempe, S.B. Catalytic role of the substrate defines specificity of therapeutic L-asparaginase (2015), J. Mol. Biol., 427, 2867-2885 .
[Faret 2019] Faret, M.; de Morais, S.B.; Zanchin, N.I.T.; de Souza, T.A.C.B. L-Asparaginase from Erwinia carotovora insights about its stability and activity (2019), Mol. Biol. Rep., 46, 1313-1316 .
[Zhang 2017] Zhang, Y.; Li, D.; Li, Y. Expression and purification of L-asparaginase from Escherichia coli and the inhibitory effects of cyclic dipeptides (2017), Nat. Prod. Res., 31, 2099-2106 .
[Maggi 2017] Maggi, M.; Mittelman, S.D.; Parmentier, J.H.; Colombo, G.; Meli, M.; Whitmire, J.M.; Merrell, D.S.; Whitelegge, J.; Scotti, C. A protease-resistant Escherichia coli asparaginase with outstanding stability and enhanced anti-leukaemic activity in vitro (2017), Sci. Rep., 7, 14479 .
[Dumina 2023] Dumina, M.; Zhgun, A. Thermo-L-asparaginases from the role in the viability of thermophiles and hyperthermophiles at high temperatures to a molecular understanding of their thermoactivity and thermostability (2023), Int. J. Mol. Sci., 24, 2674.